Equation: (S)-4-hydroxymandelate + O2 + H(+) = 4-hydroxybenzaldehyde + H2O2 + CO2
Left side:
- (S)-4-hydroxymandelate: CHEBI:17210; formula C8H7O4, charge -1; SMILES O=C([O-])[C@@H](O)c1ccc(O)cc1
- O2 [dioxygen]: CHEBI:15379; formula O2, charge 0; SMILES O=O
- H(+) [hydron]: CHEBI:15378; formula H, charge 1; SMILES [H+]
Right side:
- 4-hydroxybenzaldehyde: CHEBI:17597; formula C7H6O2, charge 0; SMILES O=Cc1ccc(O)cc1
- H2O2 [hydrogen peroxide]: CHEBI:16240; formula H2O2, charge 0; SMILES OO
- CO2 [carbon dioxide]: CHEBI:16526; formula CO2, charge 0; SMILES O=C=O
Reaction SMILES (left to right): O=C([O-])[C@@H](O)C1=CC=C(O)C=C1.O=O.[H+]>>[H]C(=O)C1=CC=C(O)C=C1.[H]OO[H].O=C=O
Status: approved, chemically balanced.

Literature: PMID:976259

Enzyme classification: EC 1.1.3.19, 4-hydroxymandelate oxidase (decarboxylating)
Gene Ontology function: GO:0047579 4-hydroxymandelate oxidase activity
Cross-references: MetaCyc 4-HYDROXYMANDELATE-OXIDASE-RXN; KEGG R02673
Rhea entry RHEA:15833.
